Regulon: HypR2 regulon
Organism: Roseobacter sp. MED193
Source: RegPrecise 3
Regulator type: Transcription factor
Size: 3 genes in 3 operons
Method: comparative genomics reconstruction; positions are relative to the first gene's start codon
Biological process: Proline and 4-hydrohyproline utilization
Effector: 4-hydroxyproline
Regulator family: GntR/Others
Regulator locus tag: MED193_09635
Regulog: HypR2 - Rhodobacterales

Regulated operons:
Operon hypR2
  Site: TATTGGATCCAATT at -86 (score 4.6)
  hypR2 (MED193_09635): Predicted regulator for proline and hydrohyproline utilization, GntR family
Operon hypY
  Site: GATTGGATACAATA at -39 (score 4.5)
  hypY (MED193_08463): Proline racemase /4-hydroxyproline epimerase (EC 5.1.1.8)
Operon hypD
  Site: AATTGGATCCAATA at -151 (score 4.6)
  hypD (MED193_09625): 1-pyrroline-4-hydroxy-2-carboxylate deaminase (EC 3.5.4.22) # predicted
